MNXR163593: reaction in the MetaNetX namespace

Reaction: Tetraacylated phosphatidyl-myo-inositol tetramannoside (MNXM1096715) + beta-D-mannosyl decaprenyl phosphate (MNXM1369514) = Tetraacylated phosphatidyl-myo-inositol pentamannoside (MNXM1096717) + Decaprenol phosphate (MNXM1371454)
Not balanced or not checked.
Compounds:
- Tetraacylated phosphatidyl-myo-inositol tetramannoside (MNXM1096715; keggG:G13111)
- beta-D-mannosyl decaprenyl phosphate (MNXM1369514; chebi:16402), C56H93O9P, charge 0, SMILES CC(C)=CCC/C(C)=C/CC/C(C)=C\CC/C(C)=C\CC/C(C)=C\CC/C(C)=C\CC/C(C)=C\CC/C(C)=C\CC/C(C)=C\CC/C(C)=C\COP(=O)(O)O[C@@H]1O[C@H](CO)[C@@H](O)[C@H](O)[C@@H]1O
- Tetraacylated phosphatidyl-myo-inositol pentamannoside (MNXM1096717; keggG:G13113)
- Decaprenol phosphate (MNXM1371454; keggC:C02970), C50H83O4P, charge 0, SMILES CC(C)=CCC/C(C)=C/CC/C(C)=C\CC/C(C)=C\CC/C(C)=C\CC/C(C)=C\CC/C(C)=C\CC/C(C)=C\CC/C(C)=C\CC/C(C)=C\COP(=O)(O)O
EC numbers: 2.4.1.-

The same reaction in each source database:
- KEGG R11998: beta-D-Mannosylphosphodecaprenol + Tetraacylated phosphatidyl-myo-inositol tetramannoside <=> Decaprenol phosphate + Tetraacylated phosphatidyl-myo-inositol pentamannoside
